Compound: 6-Deoxy-6-sulfo-D-galactono-1,5-lactone
KEGG compound C23115

## Properties
- Formula: C6H10O8S
- Exact mass: 242.0096
- Mol weight: 242.21

## Reactions
- Sulfofucose + NAD+ <=> 6-Deoxy-6-sulfo-D-galactono-1,5-lactone + NADH + H+ (R13611, EC 1.1.1.444)
- 6-Deoxy-6-sulfo-D-galactono-1,5-lactone + H2O <=> 6-Deoxy-6-sulfo-D-galactonate (R13620, EC 3.1.1.125)

## Pathways
- Sulfoquinovose metabolism (map00566)

## Cross-references
- PubChem: 522705631
